thiaminase (class 1) (EC 2.5.1.2): catalytic mechanism

Thiaminase metabolises thiamine into two constituent parts, the pyrimidine unit, with the addition of a nucleophile, and hemineurine. In fern plants thiaminase is thought to provide protection from insect infestation, while in microorganisms and fish, in which the enzyme has also been found there is, as of yet no defined physiological role. Two classes of thiaminase exist, class 1 (EC:2.5.1.2) and class 2 (EC:3.5.99.2). The two classes share no sequence homology, although their catalytic mechanisms are thought to be very similar, utilising the same active site residues. One difference is their substrate specificity: class 1 thiaminases will catalyse the incorporation of several nucleophiles into the departing pyridimium moiety, while class 2 thiaminases will only utilise water as a nucleophile. The substrate divergence is thought to stem from the lack of homology in protein sequence.
Reference protein: Thiaminase-1,  (P45741) of Paenibacillus thiaminolyticus (Bacillus thiaminolyticus)
Reaction: thiamine(1+) (CHEBI:18385) + pyridine (CHEBI:16227) => 1-[(4-amino-2-methylpyrimidin-5-yl)methyl]pyridinium (CHEBI:11222) + 5-(2-hydroxyethyl)-4-methylthiazole (CHEBI:17957)

Mechanism proposal 1 (rating 3 of 3): Cys113 undergoes nucleophilic attack on the pyrimidine subunit, forming a zwitter-ionic adduct. Expulsion of the hemineurine leaving group via an Ec1b mechanism generates an alkene which is attacked by the incoming nucleophile, in this case pyridine, to form a new carbon-nitrogen bond.
Step 1. Glu241 deprotonates Cys113, activating this residue towards nucleophilic attack at the thiamine substrate, forming an covalently-bound adduct. The negative charge is stabilised as a zwitterion, with the accompanying positive charge residing on the thiazole nitrogen.
Step 2. The zwitterion intermediate undergoes intramolecular elimination, releasing hemineurine (5-2-hydroxyethyl-4-methylthiazole) and the enzyme-bound, enol intermediate.
Step 3. Pyridine attacks the enol intermediate. The resulting carbanion is stabilised as a zwitterion with the positive charge on the pyridine nitrogen.
Step 4. The zwitterion intermediate undergoes intramolecular elimination to release Cys113 and also the heteropyrithiamine product.
Chemical components: bimolecular nucleophilic addition, enzyme-substrate complex formation, overall product formed, native state of enzyme regenerated, enzyme-substrate complex cleavage, unimolecular elimination by the conjugate base, intermediate collapse, overall reactant used, intermediate formation, proton transfer
References: Crystal Structure of Thiaminase-I fromBacillusthiaminolyticusat 2.0 Å Resolution†,‡ (PMID:9843405); Mechanistic studies on thiaminase I. Overexpression and identification of the active site nucleophile. (PMID:8631946); Mutagenesis studies on TenA: A thiamin salvage enzyme from Bacillus subtilis (PMID:18054064); Structure of a eukaryotic thiaminase I. (PMID:24351929)

Catalytic residues:
- Asp302 (Asp272 in PDB 3thi chain A, CATH 3.40.190.10): electrostatic stabiliser, hydrogen bond acceptor, hydrogen bond donor, steric role
- Glu271 (Glu241 in PDB 3thi chain A, CATH 3.40.190.10): activator, hydrogen bond acceptor, hydrogen bond donor, proton acceptor, proton donor
- Cys143 (Cys113 in PDB 3thi chain A, CATH 3.40.190.10): activator, covalently attached, hydrogen bond acceptor, hydrogen bond donor, nucleofuge, nucleophile, proton acceptor, proton donor
